STRAP: pathway-derived functional interactions
Reactome functional interaction network. Organism: Homo sapiens.

- STRAP acts on [activation] CTNNB1, MAP3K7, TAB1, TAB2, XIAP.
- STRAP inhibits (-) [activation, inhibition] PML, SMAD2, SMAD3, ZFYVE9.
- STRAP is acted on by [activation] PDPK1.
- STRAP is functionally linked, without direction, to [activation, inhibition, same complex, shared input] TGFBR1, TGFBR2.
- STRAP is functionally linked, without direction, to [same complex, shared input] NEDD4L, SMAD7, TGFB1.